Organism: Homo sapiens

Regulation collected from pathway and interaction resources:
RARA (Retinoic acid receptor alpha) activates [this gene product] [HINT, HPRD, IntAct, LMPID, Lit-BM-17, SPIKE, SignaLink3, Wang; PMID 10082574, 10531331, 12503607, 12549917, 17641689, 8887632, 16713569, 25416956, 11078741, 16990259, 9192902, 14581481, 12403842, 23331499]
ESR1 (Estrogen receptor) activates [this gene product] [BioGRID, HINT, HPRD, LMPID, Lit-BM-17, Wang; PMID 7641693, 16439465, 8887632, 9115274, 9192902, 11078741, 16990259, 21182203, 26153859, 26166704]
RXRB (Retinoic acid receptor RXR-beta) activates [this gene product] [HINT, HPRD, SIGNOR, SPIKE, SignaLink3, Wang; PMID 11278635, 12403842, 12549917, 9013766, 9626662, 16189514, 23331499]
AKT1 (RAC-alpha serine/threonine-protein kinase) activates [this gene product] [NCI-PID, Wang; PMID 10938135, 11467847, 16093479, 16613989, 17088940, 7791761]
CTBP1 (C-terminal-binding protein 1) inhibits [this gene product] [Cui2007, HINT, HPRD, IntAct, LMPID, Lit-BM-17, SPIKE, Wang; PMID 15060175, 17085477, 11509661, 24722188, 18374649, 16713569]
MAPK1 (Mitogen-activated protein kinase 1) activates [this gene product] [NCI-PID, Wang; PMID 10938135, 11467847, 16093479, 16613989, 17088940, 7791761]
MAPK3 (Mitogen-activated protein kinase 3) activates [this gene product] [NCI-PID, Wang; PMID 10938135, 11467847, 16093479, 16613989, 17088940, 7791761]
KAT2B (Histone acetyltransferase KAT2B) acts on [this gene product] [HINT, HPRD, HPRD-phos; PMID 11509661, 14581481]
FHL1 (Four and a half LIM domains protein 1) activates [this gene product] [IntAct, Lit-BM-17, Wang; PMID 19401155]
MAP3K7 (Mitogen-activated protein kinase kinase kinase 7) acts on [this gene product] [HPRD, PhosphoPoint; PMID 9556573]
PRMT1 (Protein arginine N-methyltransferase 1) inhibits [this gene product] [HPRD, HPRD-phos, IntAct, SPIKE, Wang; PMID 17053781]
SUMO1 (Small ubiquitin-related modifier 1) activates [this gene product] [SPIKE; PMID 18211901]
Signalling regulators without a cited paper, each acts on [this gene product]: EP300 [iPTMnet]
Signalling regulators without a cited paper, each activates [this gene product]: FOXA1, NCOA3 [Wang]
ESR1 (Estrogen receptor) induces transcription of [this gene product] [ExTRI, HOCOMOCO, HTRIdb, JASPAR, PAZAR, DoRothEA confidence C; PMID 10379892, 16391242, 20200160, 22071320, 18414489]
E2F1 (Transcription factor E2F1) induces transcription of [this gene product] [ExTRI, NTNU.Curated, TRRUST, DoRothEA confidence D; PMID 22629304]
ESRRA (Steroid hormone receptor ERR1) induces transcription of [this gene product] [ExTRI, NTNU.Curated, TRRUST, DoRothEA confidence D; PMID 16923809]
RARA (Retinoic acid receptor alpha) induces transcription of [this gene product] [DoRothEA-A, HTRI, HTRIdb, RegNetwork, TRED, DoRothEA confidence A; PMID 21310893]
TFDP1 (Transcription factor Dp-1) induces transcription of [this gene product] [ExTRI, TRRUST, DoRothEA confidence D; PMID 22629304]
hsa-miR-140-3p targets the mRNA of [this gene product] [miRTarBase; PMID 21798241]
hsa-miR-376a-3p targets the mRNA of [this gene product] [miRTarBase; PMID 32194911]
Small molecules without a cited paper, each acts on [this gene product]: 444795 [CancerDrugsDB]
Methylation at Arg239 by PRMT1 [HPRD; PMID 17053781]
Acetylation at Lys446 by KAT2B [HPRD; PMID 11509661]
Methylation at Arg649 by PRMT1 [HPRD; PMID 17053781]
Methylation at Arg947 by PRMT1 [HPRD; PMID 17053781]
Binding partners, no direction known: AHR [HINT, HPRD; PMID 10428779, 11551916]; CCDC85B [HPRD, SPIKE; PMID 16189514]; CEP70 [HINT, HPRD, IntAct, SPIKE; PMID 35914814, 16189514, 19060904, 17145710]; CTBP2 [HINT, HPRD, SPIKE; PMID 15060175, 16189514, 16713569]; E2F1 [HINT, Lit-BM-17; PMID 20410059, 22629304]; ESR2 [HINT, HPRD, Lit-BM-17; PMID 11500849, 15604093, 21182203]; ESRRA [HINT, Lit-BM-17; PMID 16439465, 15604093]; ESRRG [HINT, HPRD, HuRI, Lit-BM-17; PMID 16439465, 16990259, 15604093]; HDAC1 [HINT, HPRD, SPIKE; PMID 11006275, 11285237, 15060175, 16189514]; HDAC3 [HPRD, Lit-BM-17, SPIKE, Wang; PMID 11006275, 17053781, 21868449]; HDAC5 [HPRD, Lit-BM-17, Wang; PMID 15060175]; HDAC9 [HINT, Wang; PMID 15060175, 35914814]; JUN [BioGRID, HPRD; PMID 12554755]; LDOC1 [HPRD, IntAct, SPIKE; PMID 16189514, 19060904]; NR0B1 [Cui2007, HPRD, Wang; PMID 11459805]; PPARG [HINT, HPRD, Lit-BM-17, SPIKE; PMID 11500849, 9626662, 16189514]; RARB [SPIKE, Wang; PMID 12403842]; RARG [SPIKE, Wang; PMID 12403842]; RORB [HINT, HPRD; PMID 35914814, 15604093]; RXRA [HINT, HPRD, LMPID, SPIKE, Wang; PMID 12549917, 8887632, 11078741, 9192902, 16189514]; STAT5A [Cui2007, Wang]; TEX11 [HPRD, SPIKE; PMID 16189514, 16713569]; THRA [BioGRID, HINT; PMID 15130509, 10379889, 21868449, 9626662]; TNFRSF14 [HPRD, SPIKE; PMID 9774688, 16189514]; TRAF2 [HPRD, SPIKE; PMID 16189514, 16713569]

Intercellular roles and location: intracellular
NetPath pathways: Androgen receptor (AR)
SignaLink pathways: JAK/STAT

Target: NRIP1
Identifier: P48552
Protein name: Nuclear receptor-interacting protein 1